EC 4.2.3.103: ent-isokaurene synthase (BRENDA)
Reaction: ent-copalyl diphosphate = ent-isokaurene + diphosphate
Class: Lyases > Carbon-oxygen lyases > Acting on phosphates
Synonyms: kaurene synthase-like, KSL5, KSL5i, KSL6
BRENDA pathways: diterpene phytoalexins precursors biosynthesis
MetaCyc pathways: kauralexin biosynthesis; oryzalide A biosynthesis

Xu, M.; Wilderman, P.R.; Morrone, D.; Xu, J.; Roy, A.; Margis-Pinheiro, M.; Upadhyaya, N.M.; Coates, R.M.; Peters, R.J. Functional characterization of the rice kaurene synthase-like gene family (2007), Phytochemistry, 68, 312-326.
Organisms: Oryza sativa Indica Group, Oryza sativa Japonica Group
Protein: KSL5 (A4KAG7) (isofom KSL5; cultivar IR24) [Oryza sativa Indica Group]; KSL6 (A4KAG8) (isofom KSL6; cultivar IR24) [Oryza sativa Japonica Group]
Substrates and products: ent-copalyl diphosphate -> ent-isokaurene + diphosphate [Oryza sativa Japonica Group, Oryza sativa Indica Group]
Cloning: expressed in Escherichia coli C41 cells [Oryza sativa Japonica Group, Oryza sativa Indica Group]
Purification: GST-agarose bead chromatography [Oryza sativa Japonica Group, Oryza sativa Indica Group]
Names used: kaurene synthase-like [Oryza sativa Japonica Group, Oryza sativa Indica Group]; KSL5 (isoform) [Oryza sativa Indica Group]; KSL6 (isoform) [Oryza sativa Japonica Group]

Xu, M.; Wilderman, P.; Peters, R. Following evolutions lead to a single residue switch for diterpene synthase product outcome (2007), Proc. Natl. Acad. Sci. USA, 104, 7387-7401.
Organisms: Oryza sativa Indica Group, Oryza sativa Japonica Group
Protein: KSL5 (A4KAG7) (isofom KSL5i) [Oryza sativa Indica Group]; KSL6 (A4KAG8) (isofom KSL6) [Oryza sativa Japonica Group]
Substrates and products: ent-copalyl diphosphate -> ent-isokaurene + diphosphate [Oryza sativa Japonica Group]; ent-copalyl diphosphate -> ent-isokaurene + diphosphate (more than 90% yield) [Oryza sativa Indica Group]
Variants: I664T (the mutant specifically produces pimara-8(14),15-diene from ent-copalyl diphosphate) [Oryza sativa Japonica Group, Oryza sativa Indica Group]; I718V (the mutant specifically produces ent-isokaur-15-ene from ent-copalyl diphosphate) [Oryza sativa Indica Group]; V661L (the mutant specifically produces ent-isokaur-15-ene from ent-copalyl diphosphate) [Oryza sativa Indica Group]
Names used: KSL5i [Oryza sativa Indica Group]; KSL6 [Oryza sativa Japonica Group]

Jia, M.; Zhou, K.; Tufts, S.; Schulte, S.; Peters, R.J. A pair of residues that interactively affect diterpene synthase product outcome (2017), ACS Chem. Biol., 12, 862-867 .
Organisms: Oryza sativa Indica Group, Oryza sativa Japonica Group
Protein: KSL5 (A4KAG7) [Oryza sativa Indica Group]; KSL6 (A4KAG8) [Oryza sativa Japonica Group]
Natural substrates and products: ent-copalyl diphosphate -> ent-isokaurene + diphosphate [Oryza sativa Japonica Group]; ent-copalyl diphosphate -> ent-isokaur-15-ene + diphosphate [Oryza sativa Indica Group]
Substrates and products: GC-MS reaction product analysis. The distinct function of two alleles of a KSL from rice, OsKSL5i and OsKSLj, identifies a single residue switch with a profound effect on not only OsKSL5 product outcome but also that of land plant KSs more broadly, specifically, replacement of a key isoleucine with threonine, which interrupts formation of the tetracyclic ent-isokaurene at the tricyclic stage, leading to production of ent-pimaradiene instead [Oryza sativa Indica Group]
Metals and ions: Mg2+ (required) [Oryza sativa Japonica Group, Oryza sativa Indica Group]
Function: evolution (in the plant kingdom, where the labdane-related diterpenoids (LRDs) are predominantly found, the class I and II diterpene cyclases seem to have most directly evolved via gene duplication and neofunctionalization of the ent-kaurene synthases (KSs) required in all vascular plants for gibberellin hormone biosynthesis. Accordingly, these enzymes are often termed KS-like (KSL) and form a distinct subfamily within the plant terpene synthase family. Like class I terpene synthases more generally, the KS(L)s carry out catalysis in a highly conserved alpha-helical bundle domain that contains two signature motifs. These DDxxD and NDxx(S/T)xxxE sequences are involved in ligation of a trinuclear Mg2+ cluster to promote substrate binding and the subsequent initiating ionization of the allylic diphosphate ester bond) [Oryza sativa Japonica Group]; evolution (in the plant kingdom, where the labdane-related diterpenoids (LRDs) are predominantly found, the class I and II diterpene cyclases seem to have most directly evolved via gene duplication and neofunctionalization of the ent-kaurene synthases (KSs) required in all vascular plants for gibberellin hormone biosynthesis. Accordingly, these enzymes are often termed KS-like (KSL) and form a distinct subfamily within the plant terpene synthase family. Like class I terpene synthases more generally, the KS(L)s carry out catalysis in a highly conserved alpha-helical bundle domain that contains two signature motifs. These DDxxD and NDxx(S/T)xxxE sequences are involved in ligation of a trinuclear Mg2+ cluster to promote substrate binding and the subsequent initiating ionization of the allylic diphosphate ester bond. OsKSL5 belongs to an early diverging KSL lineage within monocots and is relatively distantly related to any KSs) [Oryza sativa Indica Group]; conserved residues at positions 661 (secondary) and 664 (primary) are responsible for substrate specificity. Two functionally distinct alleles of Oryza sativa OsKSL5, which react with ent-copalyl diphosphate (ent-copalyl diphosphate), with that from subspecies japonica (OsKSL5j, EC 4.2.3.30) producing ent-pimara-8(14),15-diene and that from subspecies indica (OsKSL5i, EC 4.2.3.103) producing ent-(iso)kaur-15-ene instead [Oryza sativa Indica Group]
Localisation: chloroplast (the enzyme contains a N-terminal transit peptide sequence) [Oryza sativa Japonica Group, Oryza sativa Indica Group]
Source tissue: leaf [Oryza sativa Japonica Group, Oryza sativa Indica Group]
Variants: I664T (site-directed mutagenesis, the OsKSL5i:I664T mutant produces only ent-pimara-8(14),15-diene) [Oryza sativa Indica Group]; of the three differences in active site residues between the orthologous OsKSL5j and OsKSL5i, switching the Ile at position 664 in OsKSL5i to the Thr found in OsKSL5j is sufficient to short circuit the production of ent-isokaurene, as OsKSL5i:I664T specifically produces ent-pimara-8(14),15-diene instead. But the reciprocal residue switch leads to production of a mixture of tetracycles ent-isokaurene, ent-kaurene, and ent-atiserene (i.e., by OsKSL5j:T664I), rather than the almost exclusive production of ent-isokaurene observed with OsKSL5i [Oryza sativa Indica Group]; V661L (site-directed mutagenesis, substitution of Leu for the Val found at this secondary position only slightly decreases catalytic fidelity, the mutant still predominantly produces ent-isokaurene, with only slight increases in the relative amounts of ent-kaur-16-ene and ent-atiserene) [Oryza sativa Japonica Group]; V661L (site-directed mutagenesis, the mutant single residue switch, OsKSL5i:V661L, leads to reduced catalytic specificity and production of a mixture of ent-isokaurene, ent-keurene, and ent-atiserene, closely resembling that mediated by the OsKSL5j:T664I mutant (EC 4.2.3.30), although it does not affect the specific production of ent-pimara-8(14),15-diene) [Oryza sativa Indica Group]
pH optimum: 7 (assay at) [Oryza sativa Japonica Group, Oryza sativa Indica Group]
Temperature optimum: 37 °C (assay at) [Oryza sativa Japonica Group, Oryza sativa Indica Group]
Cloning: gene KSL5i, sequence comparisons and phylogenetic analysis and tree, recombinant expression of His-tagged wild-type and mutant enzymes without the N-terminal transit peptide sequence in Escherichia coli [Oryza sativa Indica Group]; gene KSL6, sequence comparisons and phylogenetic analysis and tree, recombinant expression of His-tagged wild-type and mutant enzymes without the N-terminal transit peptide sequence in Escherichia coli [Oryza sativa Japonica Group]
Purification: recombinant His-tagged wild-type and mutant enzymes without the N-terminal transit peptide sequence from Escherichia coli by nickel affinity chromatography [Oryza sativa Japonica Group, Oryza sativa Indica Group]
Names used: kaurene synthase-like enzyme 5 [Oryza sativa Indica Group]; kaurene synthase-like enzyme 6 [Oryza sativa Japonica Group]; KS-like 5i [Oryza sativa Indica Group]; KS-like 6 [Oryza sativa Japonica Group]; OsKSL5i [Oryza sativa Indica Group]; OsKSL6 [Oryza sativa Japonica Group]

Toyomasu, T.; Miyamoto, K.; Shenton, M.R.; Sakai, A.; Sugawara, C.; Horie, K.; Kawaide, H.; Hasegawa, M.; Chuba, M.; Mitsuhashi, W.; Yamane, H.; Kurata, N.; Okada, K. Characterization and evolutionary analysis of ent-kaurene synthase like genes from the wild rice species Oryza rufipogon (2016), Biochem. Biophys. Res. Commun., 480, 402-408 .
Organisms: Oryza rufipogon, Oryza sativa Indica Group, Oryza sativa Japonica Group
Protein: KSL5 (A4KAG7) [Oryza sativa Indica Group]; KSL6 (A4KAG8) [Oryza sativa Japonica Group]
Natural substrates and products: ent-copalyl diphosphate -> ent-isokaurene + diphosphate [Oryza rufipogon, Oryza sativa Japonica Group, Oryza sativa Indica Group]
Substrates and products: recombinant OrKSL5 converts ent-copalyl diphosphate to ent-pimara-8(14),15-diene (cf. EC 4.2.3.30), whereas OrKSL5ind, OrKSL6 and OrKSL6ind all convert ent-copalyl diphosphate to ent-isokaurene [Oryza rufipogon]
Metals and ions: Mg2+ (required) [Oryza rufipogon, Oryza sativa Japonica Group, Oryza sativa Indica Group]
Function: evolution (enzymes KSLs belong to the type A/class I terpene synthase family. The KSL5 members are clearly divided into two clades, representing japonica and indica groups. The KS responsible for gibberellin biosynthesis in a putative common ancestor, and OsKS1, which produces the tetracyclic ent-kaurene, has Ile as the corresponding key amino acid. Thus, it is suggested that substitution from Ile664 to Thr664 in KSL5 occurred before the onset of cultivation in the putative japonica ancestor. The OsKSL5 sequence is similar to the OsKSL6 sequence (89% identity), and it is therefore likely that the two KSL genes were generated through relatively recent duplication. The substitution in KSL5 probably occurred after duplication of the ancestral gene) [Oryza sativa Indica Group]; physiological function (OsKSL5i and OsKSL6, encoding ent-isokaurene synthase, are not responsible for phytocassane biosynthesis, but are suggested to be involved in other specialized diterpenoid metabolism including the synthesis of oryzadiones) [Oryza sativa Japonica Group]; physiological function (OsKSL5i and OsKSL6, encoding ent-isokaurene synthase, are not responsible for phytocassane biosynthesis, but are suggested to be involved in other specialized diterpenoid metabolism including the synthesis of oryzadiones. The KSL5 members are clearly divided into two clades, representing japonica and indica groups, the 664th amino acids of OsKSL5j and OsKSL5i are Thr and Ile leading to different activity and production of ent-isokeurene synthase (EC 4.2.3.103) or ent-pimara-8(14),15-diene (EC 4.2.3.30)) [Oryza sativa Indica Group]; physiological function (OsKSL5ind and OsKSL6, encoding ent-isokaurene synthase, are not responsible for phytocassane biosynthesis, but are suggested to be involved in other specialized diterpenoid metabolism including the synthesis of oryzadiones. Recombinant OrKSL5 converts ent-copalyl diphosphate to ent-pimara-8(14),15-diene (cf. EC 4.2.3.30), whereas OrKSL5ind, OrKSL6 and OrKSL6ind all convert ent-copalyl diphosphate to ent-isokaurene. The 664th amino acids of OrKSL5 and OrKSL5ind are Thr and Ile, respectively) [Oryza rufipogon]; physiological function (recombinant OrKSL5 converts ent-copalyl diphosphate to ent-pimara-8(14),15-diene (cf. EC 4.2.3.30), whereas OrKSL5ind, OrKSL6 and OrKSL6ind all convert ent-copalyl diphosphate to ent-isokaurene) [Oryza rufipogon]; physiological function (recombinant OrKSL5 converts ent-copalyl diphosphate to ent-pimara-8(14),15-diene (cf. EC 4.2.3.30), whereas OrKSL5ind, OrKSL6 and OrKSL6ind all convert ent-copalyl diphosphate to ent-isokaurene. The 664th amino acids of OrKSL5 and OrKSL5ind are Thr and Ile, respectively) [Oryza rufipogon]
Localisation: chloroplast [Oryza rufipogon, Oryza sativa Japonica Group, Oryza sativa Indica Group]
Source tissue: leaf [Oryza rufipogon, Oryza sativa Japonica Group, Oryza sativa Indica Group]
Cloning: gene OrKSL5ind, sequence comparisons and phylogenetic analysis and tree [Oryza rufipogon]; gene OrKSL6, sequence comparisons and phylogenetic analysis and tree [Oryza rufipogon]; gene OrKSL6ind, sequence comparisons and phylogenetic analysis and tree [Oryza rufipogon]; gene OsKSL5i, sequence comparisons and phylogenetic analysis and tree [Oryza sativa Indica Group]; gene OsKSL6, sequence comparisons and phylogenetic analysis and tree [Oryza sativa Japonica Group]
Names used: ent-kaurene synthase like [Oryza rufipogon, Oryza sativa Indica Group]; ent-kaurene synthase like 5 [Oryza rufipogon]; ent-kaurene synthase like 6 [Oryza sativa Japonica Group]; KSL5i [Oryza sativa Indica Group]; KSL5ind [Oryza rufipogon]; KSL6 [Oryza sativa Japonica Group, Oryza rufipogon]; KSL6ind [Oryza rufipogon]; OrKSL5ind [Oryza rufipogon]; OrKSL6 [Oryza rufipogon]; OrKSL6ind [Oryza rufipogon]; OsKSL5i [Oryza sativa Indica Group]; OsKSL6 [Oryza sativa Japonica Group]